N-acetylgalactosaminide beta-1,3-galactosyltransferase
Rhea reaction RHEA:15621

Enzyme classification: EC 2.4.1.122, N-acetylgalactosaminide beta-1,3-galactosyltransferase
Equation: an N-acetyl-alpha-D-galactosaminyl derivative + UDP-alpha-D-galactose = a beta-D-galactosyl-(1->3)-N-acetyl-alpha-D-galactosaminyl derivative + UDP + H(+)
Participants:
- an N-acetyl-alpha-D-galactosaminyl derivative [N-acetyl-α-D-galactosaminide]: CHEBI:28257; formula C8H14NO6R, charge 0; SMILES [1*]O[C@H]1O[C@H](CO)[C@H](O)[C@H](O)[C@H]1NC(C)=O
- UDP-alpha-D-galactose [UDP-α-D-galactose(2−)]: CHEBI:66914; formula C15H22N2O17P2, charge -2; SMILES O=c1ccn([C@@H]2O[C@H](COP(=O)([O-])OP(=O)([O-])O[C@H]3O[C@H](CO)[C@H](O)[C@H](O)[C@H]3O)[C@@H](O)[C@H]2O)c(=O)[nH]1
- a beta-D-galactosyl-(1->3)-N-acetyl-alpha-D-galactosaminyl derivative [β-D-galactosyl-(1→3)-N-acetyl-α-D-galactosaminide]: CHEBI:133470; formula C14H24NO11R, charge 0; SMILES *O[C@H]1O[C@H](CO)[C@H](O)[C@H](O[C@@H]2O[C@H](CO)[C@H](O)[C@H](O)[C@H]2O)[C@H]1NC(C)=O
- UDP [UDP(3−)]: CHEBI:58223; formula C9H11N2O12P2, charge -3; SMILES O=c1ccn([C@@H]2O[C@H](COP(=O)([O-])OP(=O)([O-])[O-])[C@@H](O)[C@H]2O)c(=O)[nH]1
- H(+) [hydron]: CHEBI:15378; formula H, charge 1; SMILES [H+]
Reaction SMILES (left to right): [1*]O[C@H]1O[C@H](CO)[C@H](O)[C@H](O)[C@H]1NC(C)=O.O=C1C=CN([C@@H]2O[C@H](COP(=O)([O-])OP(=O)([O-])O[C@H]3O[C@H](CO)[C@H](O)[C@H](O)[C@H]3O)[C@@H](O)[C@H]2O)C(=O)N1>>*O[C@H]1O[C@H](CO)[C@H](O)[C@H](O[C@@H]2O[C@H](CO)[C@H](O)[C@H](O)[C@H]2O)[C@H]1NC(C)=O.O=C1C=CN([C@@H]2O[C@H](COP(=O)([O-])OP(=O)([O-])[O-])[C@@H](O)[C@H]2O)C(=O)N1.[H+]
Status: approved, chemically balanced.
Gene Ontology function: GO:0016263 N-acetylgalactosaminide beta-1,3-galactosyltransferase activity
Cross-references: MetaCyc RXN-18266
General form of 3 reaction(s):
- alpha-D-GalNAc-(1->3)-alpha-D-GalNAc-di-trans,octa-cis-undecaprenyl diphosphate + UDP-alpha-D-galactose = beta-D-Gal-(1->3)-alpha-D-GalNAc-(1->3)-alpha-D-GalNAc-di-trans,octa-cis-undecaprenyl diphosphate + UDP + H(+) (RHEA:36763)
- a 3-O-[N-acetyl-alpha-D-galactosaminyl]-L-threonyl-[protein] + UDP-alpha-D-galactose = a 3-O-[beta-D-galactosyl-(1->3)-N-acetyl-alpha-D-galactosaminyl]-L-threonyl-[protein] + UDP + H(+) (RHEA:56196)
- a 3-O-[N-acetyl-alpha-D-galactosaminyl]-L-seryl-[protein] + UDP-alpha-D-galactose = a 3-O-[beta-D-galactosyl-(1->3)-N-acetyl-alpha-D-galactosaminyl]-L-seryl-[protein] + UDP + H(+) (RHEA:56200)

Enzymes curated in Swiss-Prot (12 proteins, 11 organisms):
- Biomphalaria glabrata (Bloodfluke planorb) (Freshwater snail): Glycoprotein-N-acetylgalactosamine 3-beta-galactosyltransferase 1 (A0A2C9JXL4; experimental; PMID:36677618)
- Caenorhabditis elegans: C38H2.2, Glycoprotein-N-acetylgalactosamine 3-beta-galactosyltransferase 1 (Q18515; experimental; PMID:16762980)
- Drosophila melanogaster (Fruit fly): C1GalTA, Glycoprotein-N-acetylgalactosamine 3-beta-galactosyltransferase 1 (Q7K237; physiological direction left-to-right; experimental; PMID:35504880)
- Escherichia coli: wbnJ, O-antigen biosynthesis glycosyltransferase WbnJ (Q4KXC9; experimental; PMID:15713070, PMID:20418877)
- Homo sapiens (Human): C1GALT1, Glycoprotein-N-acetylgalactosamine 3-beta-galactosyltransferase 1 (Q9NS00; experimental; PMID:11677243)
- Bos taurus (Bovine): C1GALT1, Glycoprotein-N-acetylgalactosamine 3-beta-galactosyltransferase 1 (Q0VC84; by similarity)
- Danio rerio (Zebrafish) (Brachydanio rerio): c1galt1la, Glycoprotein-N-acetylgalactosamine 3-beta-galactosyltransferase 1-A (Q08BL3; by similarity); c1galt1lb, Glycoprotein-N-acetylgalactosamine 3-beta-galactosyltransferase 1-B (Q7SYI5; by similarity)
- Gallus gallus (Chicken): C1GALT1, Glycoprotein-N-acetylgalactosamine 3-beta-galactosyltransferase 1 (Q5F3G7; by similarity)
- Mus musculus (Mouse): C1galt1, Glycoprotein-N-acetylgalactosamine 3-beta-galactosyltransferase 1 (Q9JJ06; by similarity)
- Rattus norvegicus (Rat): C1galt1, Glycoprotein-N-acetylgalactosamine 3-beta-galactosyltransferase 1 (Q9JJ05; by similarity)
- Xenopus laevis (African clawed frog): c1galt1, Glycoprotein-N-acetylgalactosamine 3-beta-galactosyltransferase 1 (Q6GNL1; by similarity)

Literature: PMID:18179256, PMID:6789880, PMID:6801057, PMID:20418877, PMID:11677243, PMID:15713070, PMID:6366476
